Relations of Homo sapiens TRMT61A in HumanCyc, through Pathway Commons
The pairs below are inferred automatically from reactions and complexes. Any citations are for those, not for the pair itself.

TRMT61A catalyses a step that follows the step catalysed by MAT1A [PMID 9175157]; MAT2A [PMID 9175157]; MAT2B [PMID 9175157].
TRMT61A catalyses a step that precedes the step catalysed by AHCY [PMID 18769049]; AHCYL1; AHCYL2.
TRMT61A controls consumption of S-adenosyl-L-methionine zwitterion [PMID 9851972, 16043508].
TRMT61A controls production of S-adenosyl-L-homocysteine zwitterion [PMID 9851972, 16043508].